ooc-1 (WB:WBGene00003866)
GO-CAM causal activity model. Organism: Caenorhabditis elegans.

Annotated activities:
- WBGene00003866 acts causally upstream of or within embryo development ending in birth or egg hatching [PMID 3224814]